Pathway figure: Molecular mechanism of p75NTR in regulating age‐associated changes in the homeostatic of synaptic plasticity
Paper: Age‐related changes in hippocampal‐dependent synaptic plasticity and memory mediated by p75 neurotrophin receptor. Lik‐Wei Wong, et al. Aging Cell. 2021 Feb;20(2):e13305. PMC7884039, FIGURE 12
Automatic matches of the figure's words to Homo sapiens gene names (unchecked): BDNF, RHOA, ROCK2, LIMK1, ARC

Caption: The molecular mechanism of p75NTR in regulating age‐associated changes in the homeostatic of synaptic plasticity. This cartoon depicts the signaling pathway by p75NTR in mediating synaptic plasticity changes in aging. Aging increases proBDNF without affecting mature BDNF. ProBDNF has been implicated in facilitating LTD. Aging also modulates MAPK pathway by upregulating p38 activity while downregulating ERK1/2 activity. Both p38 and ERK1/2 pathways are important in regulating Arc gene transcription. Aging decreases Arc protein and thus, affecting the maintenance of LTP and LTM consolidation through regulation of actin dynamics. In addition, aging increases RhoA level leading to an increase in ROCK2 activity. This reduces both LIMK1 and cofilin phosphorylation. Modulation of cofilin activity is essential for the reorganization of the actin cytoskeleton and influences synaptic plasticity. As a whole, p75NTR responsible for the age‐mediated disruption of hippocampal homeostatic long‐term plasticity by modulating several signaling pathways, including BDNF, MAPK, Arc, and RhoA‐ROCK2‐LIMK1‐cofilin, leading to deficits in STC and associative memory. Red arrow indicates increases. Green arrow indicates decreases. Orange equals sign indicates no change
